AMP biosynthesis via salvage pathway in Natranaerobius thermophilus (strain ATCC BAA-1301 / DSM 18059 / JW/NM-WN-LF)

Class: Purine metabolism

Sub-pathway: AMP from ADP
Step 1 of 1: Adenylate kinase, gene adk (Nther_0215), UniProt B2A4G2, EC 2.7.4.3
  AMP + ATP = 2 ADP [RHEA:12973]
  Location: Cytoplasm
  Function: Catalyzes the reversible transfer of the terminal phosphate group between ATP and AMP. Plays an important role in cellular energy homeostasis and in adenine nucleotide metabolism.
  Evidence for the pathway: by sequence model

Sub-pathway: AMP from adenine
Step 1 of 1: Adenine phosphoribosyltransferase, gene apt (Nther_0946), UniProt B2A0H0, EC 2.4.2.7
  AMP + diphosphate = 5-phospho-alpha-D-ribose 1-diphosphate + adenine [RHEA:16609]
  Location: Cytoplasm
  Function: Catalyzes a salvage reaction resulting in the formation of AMP, that is energically less costly than de novo synthesis.
  Evidence for the pathway: by sequence model
